MNXR119180: protein-N(pi)-phosphohistidine--D-cellobiose phosphotransferase

Reaction: alpha-D-cellobiose 6'-phosphate [side 1] + an [HPr]-L-histidine [side 1] = an [HPr protein]-Npi-phospho-L-histidine [side 1] + alpha-cellobiose [side 2]
Mass and charge balanced. Transport between compartments.
Compounds:
- alpha-D-cellobiose 6'-phosphate (MNXM1107798; metacycM:CPD-16157), C12H21O14P, charge -2, SMILES O=P([O-])([O-])OC[C@H]1O[C@@H](O[C@H]2[C@H](O)[C@@H](O)[C@@H](O)O[C@@H]2CO)[C@H](O)[C@@H](O)[C@@H]1O
- an [HPr]-L-histidine (MNXM162244; metacycM:Hpr-Histidine), C6H7N3O*2, charge 0, SMILES [*]N[C@@H](CC1=CNC=N1)C([*])=O
- an [HPr protein]-Npi-phospho-L-histidine (MNXM162243; metacycM:Hpr-pi-phospho-L-histidines), C6H6N3O4P*2, charge -2, SMILES [*]N[C@@H](CC1=CN=CN1P(=O)([O-])[O-])C([*])=O
- alpha-cellobiose (MNXM726889; chebi:28676), C12H22O11, charge 0, SMILES OC[C@H]1O[C@@H](O[C@H]2[C@H](O)[C@@H](O)[C@@H](O)O[C@@H]2CO)[C@H](O)[C@@H](O)[C@@H]1O
EC numbers: 2.7.1.205 (protein-N(pi)-phosphohistidine--D-cellobiose phosphotransferase)

The same reaction in each source database:
- MetaCyc RXN-15160: an [HPr protein]-Npi-phospho-L-histidine [inside] + alpha-D-cellobiose [outside] => alpha-D-cellobiose 6'-phosphate [inside] + an [HPr]-L-histidine [inside]
